Adenosine Deoxyribonucleotide De Novo Biosynthesis

ModelSEED biochemistry holds 6 reactions in this class.

Broader classes: Purine Deoxyribonucleotide De Novo Biosynthesis; Purine Nucleotide De Novo Biosynthesis; 2'-Deoxyribonucleotide Biosynthesis; Purine Nucleotide Biosynthesis; Nucleoside and Nucleotide Biosynthesis

Pathways whose reactions all fall in this class (1):
- adenosine deoxyribonucleotides de novo biosynthesis (3 reactions)
Reactions placed directly in the class:
RXN0-745.c (rxn26473): ATP + 2 H+ + Reduced-flavodoxins <=> H2O + dATP + Oxidized-flavodoxins
RXN0-747.c (rxn26475): ADP + Reduced-NrdH-Proteins <=> H2O + dADP + Oxidized-NrdH-Proteins. EC 1.17.4.-, 1.17.4.1
unnamed reaction (rxn48541): H2O + CO2 => ATP + Formate + H+